Hexim1 (hexamethylene bis-acetamide inducible 1)
Mus musculus, TRRUST v2

Content: regulatory links found by sentence-based text mining and checked by hand

Repressed targets (1):
- Ccnd1 (cyclin D1): PMID 18757415, 20940258

Targets, direction not stated (1):
- Vegfa (vascular endothelial growth factor A): PMID 20453883
